Pathway figure: Reconstruction of the biosynthetic pathways of methionine, isoleucine, tyrosine, and phenylalanine of Sphingomonas haloaromaticamans based on its genome analysis and assemblage with the Pathway Tools software suit v18.5 () and the associated database
Paper: Genome-Based Metabolic Reconstruction Unravels the Key Role of B12 in Methionine Auxotrophy of an Ortho-Phenylphenol-Degrading Sphingomonas haloaromaticamans. Chiara Perruchon, et al. Front Microbiol. 2019;10:3009. PMC6970198, FIGURE 1
Candidate Homo sapiens genes, from OCR of the figure and alias matching: TYR, MET, LARGE1, KPNB1, SMN1, IVD

Caption: Reconstruction of the biosynthetic pathways of methionine, isoleucine, tyrosine, and phenylalanine of Sphingomonas haloaromaticamans based on its genome analysis and assemblage with the Pathway Tools software suit v18.5 () and the associated database. Gray color arrows indicate the absence of the enzyme from the draft genome of S. haloaromaticamans. Gene annotation evidence according to BioCyc and RefSeq database hits is provided in .
